EC 3.6.1.23: dUTP diphosphatase (BRENDA) (part 2 of 12)
Reaction: dUTP + H2O = dUMP + diphosphate

Protein (continued):
- Q8II92; Plasmodium falciparum [Baragana 2011, Recio 2011]
- Q8SDV3; Dubowvirus dv11, Staphylococcus phage phi11 [Leveles 2013, Szabo 2014]
- Tb07.27E10.390;Tb927.7.5160 (Q57ZH3); Trypanosoma brucei, Trypanosoma brucei 927/4 [Hemsworth 2013]
- yncF (O31801), yosS (O34919) (yncF (O31801): isoform YncF; yosS (O34919): isoform YosS); Bacillus subtilis [García-Nafría 2013]

Reaction and mechanism:
- dUTP + H2O = dUMP + diphosphate (active site structure, R84 and S81 are involved in substrate binding, molecular modeling); Paramecium bursaria Chlorella virus 1 [Zhang 2005]
- dUTP + H2O = dUMP + diphosphate (catalytic mechanism); Mycobacterium tuberculosis [Helt 2008]
- dUTP + H2O = dUMP + diphosphate (catalytic reaction mechanism, overview); Homo sapiens [Vertessy 2009]
- dUTP + H2O = dUMP + diphosphate (mechanism); Escherichia coli, human endogenous retrovirus [Larsson 1996b, Harris 1999]
- dUTP + H2O = dUMP + diphosphate (structural and catalytic mechanism); Trypanosoma cruzi [Stout 2004]
- dUTP + H2O = dUMP + diphosphate (structural and catalytic mechanism involving Mg2+); Drosophila melanogaster, Escherichia coli [Kovari 2004b]
- dUTP + H2O = dUMP + diphosphate (structural organization and substrate binding modes); Staphylococcus aureus, Escherichia coli, Saccharomyces cerevisiae, Trypanosoma cruzi, Leishmania major, Campylobacter jejuni, Mycobacterium tuberculosis [Galperin 2006]
- dUTP + H2O = dUMP + diphosphate product and substrate active site binding structure, catalytic mechanism of the monomeric enzyme in comparison to trimeric dUTPases, overview; Human gammaherpesvirus 4 [Tarbouriech 2006]

Natural substrates and products:
- biological functions in housekeeping, overview; Staphylococcus aureus, Escherichia coli, Saccharomyces cerevisiae, Trypanosoma cruzi, Leishmania major, Campylobacter jejuni, Mycobacterium tuberculosis, Mycobacterium tuberculosis H37Rv [Galperin 2006]
- overexpression of dUTPase is associated with resistance to chemotherapeutic agents targeting thymidilate biosynthesis; Homo sapiens [Lankat-Buttgereit 2008]
- procyclic cells with reduced dUTPase activity exhibit an altered cell cycle and DNA fragmentation; Trypanosoma brucei, Trypanosoma brucei 427 [Castillo-Acosta 2008]
- the enzyme has immunomodulatory function in pathogenesis, treatment of human monocyte-derived macrophages with dUTPase from Ebstein-Barr virus induces the expression of proinflammatory cytokines, e.g. interleukin-6, through activation of NF-kappaB via TLR2 receptor, but not TLR3 or TLR4, requiring the adaptor molecule MyD88, but not CD14, overview; Human gammaherpesvirus 4 [Ariza 2009]
- the enzyme is essential for survival; Thermococcus onnurineus [Cho 2007]
- the enzyme limits the activation or degradation of 5-fluorouracil, overview. The expression of dUTPase is significantly different between primary tumours and their corresponding metastatic tumour; Homo sapiens [Kawahara 2009]
- dCTP + H2O -> dCMP + diphosphate; Thermococcus onnurineus [Cho 2007]
- dUTP + H2O -> ? (elimination of dUTP, by dUTPase, is vital since its misincorporation into DNA by DNA polymerases can initiate a damaging iterative repair and misincorporation cycle, resulting in DNA fragmentation and cell death, the anti-tumour activity of folate agonists and thymidylate synthase inhibitors is thought to rely on UTP misincorporation. dUTPase activity is an ideal point of intervention in both chemotherapy and anti-retroviral therapy); human endogenous retrovirus [Harris 1999]
- dUTP + H2O -> ? (enzyme is important in DNA replication); Homo sapiens [Ladner 1996]
- dUTP + H2O -> ? (enzyme is involved in controlling intracellular dUTP levels); Leishmania major [Camacho 2000]
- dUTP + H2O -> ? (enzyme of pyrimidine deoxyribonucleotide metabolism); Mycoplasma mycoides [Neale 1983]
- dUTP + H2O -> ? (enzyme plays a key role in deoxyribonucleotide metabolism); Allium cepa [Pardo 1990]
- dUTP + H2O -> ? (enzyme suppresses incorporation of uracil into DNA and provides a pool of dUMP, the precursor of dTTP); Human alphaherpesvirus 1, mouse mammary tumor virus [Bjoernberg 1996]
- dUTP + H2O -> ? (lethality of a mutation in the dut gen, deoxyuridine triphosphatase. The dut gene product might have an essential function apart from its deoxyuridine triphosphatase activity); Escherichia coli [El-Hajj 1988]
- dUTP + H2O -> ? (the enzyme is important in preventing dUTP from being incorporated into DNA and may have a significant role in both the synthesis of thymidine- and diphosphate-dependent phosphorylation); Acholeplasma laidlawii, Acholeplasma laidlawii B-PG9 [Williams 1984a]
- dUTP + H2O -> ? (the enzyme may generally perform an essential role in DNA replication and therefore can serve as a target enzyme for the development of chemotherapeutic compounds); Homo sapiens [McIntosh 1992]
- dUTP + H2O -> ? (the enzyme prevents a deleterious incorporation of uracil into DNA); Escherichia coli [Larsson 1996b]
- dUTP + H2O -> dUMP + diphosphate; Homo sapiens, Leishmania donovani, Plasmodium falciparum, Leishmania major, Staphylococcus aureus, Escherichia coli, Saccharomyces cerevisiae, Trypanosoma cruzi, Campylobacter jejuni, Mycobacterium tuberculosis, Mycobacterium tuberculosis H37Rv, Spbetavirus SPbeta, Mycolicibacterium smegmatis, Mycolicibacterium smegmatis mc(2)155 / ATCC 700084, Dugesia ryukyuensis, Arabidopsis thaliana, Plasmodium berghei, Plasmodium berghei ANKA, Drosophila virilis, Drosophila melanogaster, Aeromonas hydrophila, Aeromonas hydrophila ATCC 7966, Escherichia coli ATCC 25922, white spot syndrome virus, African swine fever virus, Caenorhabditis elegans, Human gammaherpesvirus 4, Mason-Pfizer monkey virus, mouse mammary tumor virus, equine infectious anemia virus, feline immunodeficiency virus, Human gammaherpesvirus 8, Human endogenous retrovirus K, bovine immunodeficiency virus, Murid gammaherpesvirus 4, Jembrana disease virus, Caprine arthritis encephalitis virus, Visna-maedi virus, Fowl adenovirus 9 [Studebaker 2005, Nguyen 2005, Nguyen 2006, Galperin 2006, Romeike 2005, Persson 2005, Whittingham 2005, Lankat-Buttgereit 2008, McCarthy 2006, Helt 2008, Quesada-Soriano 2008, Kawahara 2009, Baragana 2011, Pecsi 2012, Guiomar 2016, Benedek 2019, Alam 2019, Inoguchi 2015, Kumar 2019, Benedek 2016, Benedek 2018, Kerepesi 2016, Nagy 2016, Zang 2018, Li 2019a]
- dUTP + H2O -> dUMP + diphosphate; further papers [Li 2019b, Rotoli 2018, Hizi 2015, Nyiri 2018, Deng 2017, Deng 2016]
- dUTP + H2O -> dUMP + diphosphate (a preventive DNA repair enzyme, contributes to maintain the appropriate cellular dUTP/dTTP ratio by catalyzing dUTP hydrolysis, dUTPase is essential for viability); Escherichia coli [Kovari 2008]
- dUTP + H2O -> dUMP + diphosphate (an efficient preventive repair pathway, avoiding uracil in DNA, is generally present that keeps cellular dUTP/dTTP levels at a much decreased value to prevent use of dUTP as a building block by DNA polymerases. The enzyme responsible for this sanitizing role is dUTPase, a ubiquitous protein); Drosophila melanogaster [Muha 2009]
- dUTP + H2O -> dUMP + diphosphate (biological roles and functions of dUTPase-related proteins and domains, overview); Herpesviridae sp. [Davison 2005]
- dUTP + H2O -> dUMP + diphosphate (dUMP is required for biosynthesis of dTTP, overview); Paramecium bursaria Chlorella virus 1 [Zhang 2005]
- dUTP + H2O -> dUMP + diphosphate (dUTP is constantly produced in the pyrimidine biosynthesis network. To prevent uracil incorporation into DNA, representatives of the dUTP nucleotidohydrolase enzyme family eliminate excess dUTP as one moethod to avoid uracil nucleotides incorporation into DNA, besides exchanging dUTP for dTTP as a second method, overview; product: dUMP is required for de novo biosynthesis of thymine); Homo sapiens [Vertessy 2009]
- dUTP + H2O -> dUMP + diphosphate (dUTPase catalyzes the hydrolysis of dUTP to dUMP and diphosphate controlling the incorporation of uracil into DNA genomes); Homo sapiens, Campylobacter jejuni [Musso-Buendia 2009]
- dUTP + H2O -> dUMP + diphosphate (dUTPase has a dual role in pyrimidine nucleotide metabolism, it provides the substrate for the thymidylate synthase allowing the formation of dTTP. Secondly, the enzyme is responsible for keeping dUTP intracellular levels low, avoiding its misincorporation into nascent DNA); Trypanosoma brucei, Trypanosoma brucei 427 [Castillo-Acosta 2008]
- dUTP + H2O -> dUMP + diphosphate (dUTPase is essential for DNA integrity and is an important survival factor for cancer cells); Homo sapiens [Varga 2007]
- dUTP + H2O -> dUMP + diphosphate (dUTPase is essential in controlling relative cellular levels of dTTP/dUTP, both of which can be incorporated into DNA); Homo sapiens [Toth 2007]
- dUTP + H2O -> dUMP + diphosphate (dUTPase is essential to eliminate dUTP for DNA integrity and provide dUMP for thymidylate biosynthesis); Mycobacterium tuberculosis, Mycobacterium tuberculosis H37Rv [Varga 2008]
- dUTP + H2O -> dUMP + diphosphate (enzyme inhibition is involved in apoptosis in cancer cells and decreases the sensitivity of cells for 5-fluorouracil, overview); Homo sapiens [Kajimoto 2008]
- dUTP + H2O -> dUMP + diphosphate (removes dUTP from the nucleotide triphosphate pool and therefore prevents the incorporation of uracil into the DNA); Saccharomyces cerevisiae, Bacillus subtilis, Trypanosoma cruzi, Drosophila melanogaster, Escherichia coli, Mycobacterium tuberculosis, Mycobacterium tuberculosis H37Rv, Campylobacter jejuni [Han 2001, Persson 2001, Bernier-Villamor 2002, Takacs 2004, Barabas 2004, Chan 2004, Moroz 2004, Mustafi 2003, Harkiolaki 2004]
- dUTP + H2O -> dUMP + diphosphate (removes dUTP from the nucleotide triphosphate pool and therefore prevents the incorporation of uracil into the DNA, essential for replication and cell survival); Leishmania major [Hidalgo-Zarco 2001]
- dUTP + H2O -> dUMP + diphosphate (removes dUTP from the nucleotide triphosphate pool and therefore prevents the incorporation of uracil into the DNA, provides substrate for dTTP synthesis); Drosophila melanogaster [Kovari 2004a]
- dUTP + H2O -> dUMP + diphosphate (removes dUTP from the nucleotide triphosphate pool and therefore prevents the incorporation of uracil into the DNA, provides the substrate thymidylate synthase and is therefore essential for the synthesis of dTTP); Methanocaldococcus jannaschii [Huffman 2003]
- dUTP + H2O -> dUMP + diphosphate (the enzyme has two major roles in maintaining the correct free nucleotide balance in the cell. It provides dUMP, a major cellular source for dTMP which is in turn needed for dTTP formation. It also maintains the concentration of dUTP lower than that of dTTP thereby minimizing mistaken incorporation of dUTP into DNA); Plasmodium falciparum [McCarthy 2009]
- dUTP + H2O -> dUMP + diphosphate (the enzyme is one of the primary enzymes that prevent the incorporation and accumulation of deoxyuridine in genomic DNA, and is essential for viability); Homo sapiens [Jiang 2006]
- dUTP + H2O -> dUMP + diphosphate (the enzyme is responsible for maintaining a low dUTP level in order to avoid the incorporation of uracil into DNA, and for providing dUMP as a substrate for deoxythymidine triphosphate biosynthesis); Arabidopsis thaliana [Bajaj 2007]
- dUTP + H2O -> dUMP + diphosphate (the enzyme plays an essential role in nucleotide biosynthesis, dUMP is required for de novo synthesis of dTTP. The enzyme maintains low cellular ratios of dUTP:dTTP, thus preventing the misincorporation of uracil into chromosomal DNA); Thermococcus onnurineus [Cho 2007]
- dUTP + H2O -> dUMP + diphosphate (the enzyme prevents incorporation of uracil into DNA by strict regulation of the cellular dUTP to dTTP ratio, developmental regulation of the isozymes at mRNA and protein levels); Drosophila melanogaster [Bekesi 2004]
- dUTP + H2O -> dUMP + diphosphate (the enzyme regulates the levels of dUTP); Rana grylio iridovirus [Zhao 2007]
- dUTP + H2O -> dUMP + diphosphate (the essential enzyme is responsible for preventive DNA repair via exclusion of uracil, overview, lack of negative enzyme regulation leads to thymine-less cell death in cells performing active DNA synthesis); Drosophila melanogaster, Escherichia coli [Kovari 2004b]
- dUTP + H2O -> dUMP + diphosphate (the reaction produces the primary source of substrate for synthesis of dTTP and reduces the intracellular dUTP concentration, thus limiting the misincorporation of uracil into DNA); Trypanosoma cruzi [Stout 2004]
- dUTP + H2O; comment, then products: the enzyme is essential in the lytic cycle of the virus dUMP + diphosphate; Human gammaherpesvirus 4 [Tarbouriech 2006]

References:
[Neale 1983] Neale, G.A.M.; Mitchell, A.; Finch, L.R. Enzymes of pyrimidine deoxyribonucleotide metabolism in Mycoplasma mycoides subsp. mycoides (1983), J. Bacteriol., 156, 1001-1005.
[Williams 1984a] Williams, M.V.; Pollack, J.D. Purification and characterization of a dUTPase from Acholeplasma laidlawii B-PG9 (1984), J. Bacteriol., 159, 278-282.
[El-Hajj 1988] El-Hajj, H.H.; Zhang, H.; Weiss, B. Lethality of a dut (deoxyuridine triphosphatase) mutation in Escherichia coli (1988), J. Bacteriol., 170, 1069-1075.
[Camacho 2000] Camacho, A.; Hilgado-Zarco, F.; Bernier-Villamor, V.; Ruiz-PeæRez, L.M.; Gonzalez-Pacanowska, D. Properties of Leishmania major dUTP nucleotidohydrolase, a distinct nucleotide-hydrolysing enzyme in kinetoplastids (2000), Biochem. J., 346, 163-168.
[Larsson 1996b] Larsson, G.; Nyman, P.O.; Kvassman, J.O. Kinetic characterization of dUTPase from Escherichia coli (1996), J. Biol. Chem., 271, 24010-24016.
[Ladner 1996] Ladner, R.D.; McNulty, D.E.; Carr, S.A.; Roberts, G.D.; Caradonna, S.J. Characterization of distinct nuclear and mitochondrial forms of human deoxyuridine triphosphate nucleotidohydrolase (1996), J. Biol. Chem., 271, 7745-7751.
[Harris 1999] Harris, J.M.; McIntosh, E.M.; Muscat, G.E.O. Structure/function analysis of a dUTPase: catalytic mechanism of a potential chemotherapeutic target (1999), J. Mol. Biol., 288, 275-287.
[McIntosh 1992] McIntosh, E.M.; Ager, D.D.; Gadsen, M.H.; Haynes, R.H. Human dUTP pyrophosphatase: cDNA sequence and potential biological importance of the enzyme (1992), Proc. Natl. Acad. Sci. USA, 89, 8020-8024.
[Bjoernberg 1996] Bjoernberg, P.; Nyman, P.O. The dUTPases from herpes simplex virus type 1 and mpouse mammary tumour virus are less specific than the Escherichia coli enzyme (1996), J. Gen. Virol., 77, 3107-3111.
[Pardo 1990] Pardo, E.G.; Gutierrez, C Cell cycle-and differentiation stage-dependent variation of dUTPase activity in higher plant cells (1990), Exp. Cell Res., 186, 90-98.
[Huffman 2003] Huffman, J.L.; Li, H.; White, R.H.; Tainer, J.A. Structural basis for recognition and catalysis by the bifunctional dCTP deaminase and dUTPase from Methanococcus jannaschii (2003), J. Mol. Biol., 331, 885-896.
[Han 2001] Han, B.W.; Lee, J.Y.; Yang, J.K.; Lee, B.I.; Suh, S.W. Crystallization and preliminary X-ray crystallographic analysis of deoxyuridine triphosphate nucleotidohydrolase from Saccharomyces cerevisiae (2001), Acta Crystallogr. Sect. D, 57, 1147-1149.
[Persson 2001] Persson, R.; Harkiolaki, M.; McGeehan, J.; Wilson, K.S. Crystallization and preliminary crystallographic analysis of deoxyuridine 5'-triphosphate nucleotidohydrolase from Bacillus subtilis (2001), Acta Crystallogr. Sect. D, 57, 876-878.
[Bernier-Villamor 2002] Bernier-Villamor, V.; Camacho, A.; Hidalgo-Zarco, F.; Perez, J.; Ruiz-Perez, L.M.; Gonzalez-Pacanowska, D. Characterization of deoxyuridine 5'-triphosphate nucleotidohydrolase from Trypanosoma cruzi (2002), FEBS Lett., 526, 147-150.
[Takacs 2004] Takacs, E.; Grolmusz, V.K.; Vertessy, B.G. A tradeoff between protein stability and conformational mobility in homotrimeric dUTPases (2004), FEBS Lett., 566, 48-54.
[Kovari 2004a] Kovari, J.; Barabas, O.; Takacs, E.; Bekesi, A.; Dubrovay, Z.; Pongracz, V.; Zagyva, I.; Imre, T.; Szabo, P.; Vertessy, B.G. Altered active site flexibility and a structural metal-binding site in eukaryotic dUTPase: kinetic characterization, folding, and crystallographic studies of the homotrimeric Drosophila enzyme (2004), J. Biol. Chem., 279, 17932-17944.
[Barabas 2004] Barabas, O.; Pongracz, V.; Kovari, J.; Wilmanns, M.; Vertessy, B.G. Structural insights into the catalytic mechanism of phosphate ester hydrolysis by dUTPase (2004), J. Biol. Chem., 279, 42907-42915.
[Chan 2004] Chan, S.; Segelke, B.; Lekin, T.; Krupka, H.; Cho, U.S.; Kim, M.Y.; So, M.; Kim, C.Y.; Naranjo, C.M.; Rogers, Y.C.; Park, M.S.; Waldo, G.S.; Pashkov, I.; Cascio, D.; Perry, J.L.; Sawaya, M.R. Crystal structure of the Mycobacterium tuberculosis dUTPase: insights into the catalytic mechanism (2004), J. Mol. Biol., 341, 503-517.
[Moroz 2004] Moroz, O.V.; Harkiolaki, M.; Galperin, M.Y.; Vagin, A.A.; Gonzalez-Pacanowska, D.; Wilson, K.S. The crystal structure of a complex of Campylobacter jejuni dUTPase with substrate analogue sheds light on the mechanism and suggests the "basic module" for dimeric d(C/U)TPases (2004), J. Mol. Biol., 342, 1583-1597.
[Mustafi 2003] Mustafi, D.; Bekesi, A.; Vertessy, B.G.; Makinen, M.W. Catalytic and structural role of the metal ion in dUTP pyrophosphatase (2003), Proc. Natl. Acad. Sci. USA, 100, 5670-5675.
[Hidalgo-Zarco 2001] Hidalgo-Zarco, F.; Camacho, A.G.; Bernier-Villamor, V.; Nord, J.; Ruiz-Perez, L.M.; Gonzalez-Pacanowska, D. Kinetic properties and inhibition of the dimeric dUTPase-dUDPase from Leishmania major (2001), Protein Sci., 10, 1426-1433.
[Harkiolaki 2004] Harkiolaki, M.; Dodson, E.J.; Bernier-Villamor, V.; Turkenburg, J.P.; Gonzalez-Pacanowska, D.; Wilson, K.S. The crystal structure of Trypanosoma cruzi dUTPase reveals a novel dUTP/dUDP binding fold (2004), Structure, 12, 41-53.
[Studebaker 2005] Studebaker, A.W.; Lafuse, W.P.; Kloesel, R.; Williams, M.V. Modulation of human dUTPase using small interfering RNA (2005), Biochem. Biophys. Res. Commun., 327, 306-310.
[Bekesi 2004] Bekesi, A.; Zagyva, I.; Hunyadi-Gulyas, E.; Pongracz, V.; Kovari, J.; Nagy, A.O.; Erdei, A.; Medzihradszky, K.F.; Vertessy, B.G. Developmental regulation of dUTPase in Drosophila melanogaster (2004), J. Biol. Chem., 279, 22362-22370.
[Nguyen 2005] Nguyen, C.; Kasinathan, G.; Leal-Cortijo, I.; Musso-Buendia, A.; Kaiser, M.; Brun, R.; Ruiz-Perez, L.M.; Johansson, N.G.; Gonzalez-Pacanowska, D.; Gilbert, I.H. Deoxyuridine triphosphate nucleotidohydrolase as a potential antiparasitic drug target (2005), J. Med. Chem., 48, 5942-5954.
[Nguyen 2006] Nguyen, C.; Ruda, G.F.; Schipani, A.; Kasinathan, G.; Leal, I.; Musso-Buendia, A.; Kaiser, M.; Brun, R.; Ruiz-Perez, L.M.; Sahlberg, B.L.; Johansson, N.G.; Gonzalez-Pacanowska, D.; Gilbert, I.H. Acyclic nucleoside analogues as inhibitors of Plasmodium falciparum dUTPase (2006), J. Med. Chem., 49, 4183-4195.
[Davison 2005] Davison, A.J.; Stow, N.D. New genes from old: redeployment of dUTPase by herpesviruses (2005), J. Virol., 79, 12880-12892.
[Zhang 2005] Zhang, Y.; Moriyama, H.; Homma, K.; Van Etten, J.L. Chlorella virus-encoded deoxyuridine triphosphatases exhibit different temperature optima (2005), J. Virol., 79, 9945-9953.
[Galperin 2006] Galperin, M.Y.; Moroz, O.V.; Wilson, K.S.; Murzin, A.G. House cleaning, a part of good housekeeping (2006), Mol. Microbiol., 59, 5-19.
[Kovari 2004b] Kovari, J.; Imre, T.; Szabo, P.; Vertessy, B.G. Mechanistic studies of dUTPases (2004), Nucleosides Nucleotides Nucleic Acids, 23, 1475-1479.
[Romeike 2005] Romeike, B.F.; Boeckeler, A.; Kremmer, E.; Sommer, P.; Krick, C.; Graesser, F. Immunohistochemical detection of dUTPase in intracranial tumors (2005), Pathol. Res. Pract., 201, 727-732.
[Persson 2005] Persson, R.; McGeehan, J.; Wilson, K.S. Cloning, expression, purification, and characterisation of the dUTPase encoded by the integrated Bacillus subtilis temperate bacteriophage SPbeta (2005), Protein Expr. Purif., 42, 92-99.
[Stout 2004] Stout, C.D. Induced fit, drug design, and dUTPase (2004), Structure, 12, 2-3.
[Whittingham 2005] Whittingham, J.L.; Leal, I.; Nguyen, C.; Kasinathan, G.; Bell, E.; Jones, A.F.; Berry, C.; Benito, A.; Turkenburg, J.P.; Dodson, E.J.; Perez, L.M.; Wilkinson, A.J.; Johansson, N.G.; Brun, R.; Gilbert, I.H.; Pacanowska, D.G.; Wilson, K.S. dUTPase as a platform for antimalarial drug design: structural basis for the selectivity of a class of nucleoside inhibitors (2005), Structure, 13, 329-338.
[Tarbouriech 2006] Tarbouriech, N.; Buisson, M.; Seigneurin, J.; Cusack, S.; Burmeister, W.P. The monomeric dUTPase from Epstein-Barr virus mimics trimeric dUTPases (2006), Structure, 14, 623.
[Zhao 2007] Zhao, Z.; Ke, F.; Gui, J.; Zhang, Q. Characterization of an early gene encoding for dUTPase in Rana grylio virus (2007), Virus Res., 123, 128-137.
[Bajaj 2007] Bajaj, M.; Moriyama, H. Purification, crystallization and preliminary crystallographic analysis of deoxyuridine triphosphate nucleotidohydrolase from Arabidopsis thaliana (2007), Acta Crystallogr. Sect. F, 63, 409-411.
[Lankat-Buttgereit 2008] Lankat-Buttgereit, B.; Lenschen, B.; Schmidt, H.; Goeke, R. The action of Pdcd4 may be cell type specific: evidence that reduction of dUTPase levels might contribute to its tumor suppressor activity in Bon-1 cells (2008), Apoptosis, 13, 157-164.
[Varga 2008] Varga, B.; Barabas, O.; Takacs, E.; Nagy, N.; Nagy, P.; Vertessy, B.G. Active site of mycobacterial dUTPase: structural characteristics and a built-in sensor (2008), Biochem. Biophys. Res. Commun., 373, 8-13.
[Kajimoto 2008] Kajimoto, S.; Horie, M.; Manabe, H.; Masuda, Y.; Shibayama-Imazu, T.; Nakajo, S.; Gong, X.F.; Obama, T.; Itabe, H.; Nakaya, K. A tyrosine kinase inhibitor, beta-hydroxyisovalerylshikonin, induced apoptosis in human lung cancer DMS114 cells through reduction of dUTP nucleotidohydrolase activity (2008), Biochim. Biophys. Acta, 1782, 41-50.
[Jiang 2006] Jiang, Y.L.; Chung, S.; Krosky, D.J.; Stivers, J.T. Synthesis and high-throughput evaluation of triskelion uracil libraries for inhibition of human dUTPase and UNG2 (2006), Bioorg. Med. Chem., 14, 5666-5672.
[McCarthy 2006] McCarthy, O.K.; Schipani, A.; Buendia, A.M.; Ruiz-Perez, L.M.; Kaiser, M.; Brun, R.; Pacanowska, D.G.; Gilbert, I.H. Design, synthesis and evaluation of novel uracil amino acid conjugates for the inhibition of Trypanosoma cruzi dUTPase (2006), Bioorg. Med. Chem. Lett., 16, 3809-3812.
[Varga 2007] Varga, B.; Barabas, O.; Kovari, J.; Toth, J.; Hunyadi-Gulyas, E.; Klement, E.; Medzihradszky, K.F.; Toelgyesi, F.; Fidy, J.; Vertessy, B.G. Active site closure facilitates juxtaposition of reactant atoms for initiation of catalysis by human dUTPase (2007), FEBS Lett., 581, 4783-4788.
[Toth 2007] Toth, J.; Varga, B.; Kovacs, M.; Malnasi-Csizmadia, A.; Vertessy, B.G. Kinetic mechanism of human dUTPase, an essential nucleotide pyrophosphatase enzyme (2007), J. Biol. Chem., 282, 33572-33582.
[Helt 2008] Helt, S.S.; Thymark, M.; Harris, P.; Aagaard, C.; Dietrich, J.; Larsen, S.; Willemoes, M. Mechanism of dTTP inhibition of the bifunctional dCTP deaminase:dUTPase encoded by Mycobacterium tuberculosis (2008), J. Mol. Biol., 376, 554-569.
[Cho 2007] Cho, Y.; Lee, H.S.; Kim, Y.J.; Kang, S.G.; Kim, S.J.; Lee, J.H. Characterization of a dUTPase from the hyperthermophilic archaeon Thermococcus onnurineus NA1 and its application in polymerase chain reaction amplification (2007), Mar. Biotechnol., 9, 450-458.
[Kovari 2008] Kovari, J.; Barabas, O.; Varga, B.; Bekesi, A.; Toelgyesi, F.; Fidy, J.; Nagy, J.; Vertessy, B.G. Methylene substitution at the alpha-beta bridging position within the phosphate chain of dUDP profoundly perturbs ligand accommodation into the dUTPase active site (2008), Proteins, 71, 308-319.
[Vertessy 2009] Vertessy, B.G.; Toth, J. Keeping uracil out of DNA: physiological role, structure and catalytic mechanism of dUTPases (2009), Acc. Chem. Res., 42, 97-106.
[Muha 2009] Muha, V.; Zagyva, I.; Venkei, Z.; Szabad, J.; Vertessy, B.G. Nuclear localization signal-dependent and -independent movements of Drosophila melanogaster dUTPase isoforms during nuclear cleavage (2009), Biochem. Biophys. Res. Commun., 381, 271-275.
[Quesada-Soriano 2008] Quesada-Soriano, I.; Leal, I.; Casas-Solvas, J.M.; Vargas-Berenguel, A.; Baron, C.; Ruiz-Perez, L.M.; Gonzalez-Pacanowska, D.; Garcia-Fuentes, L. Kinetic and thermodynamic characterization of dUTP hydrolysis by Plasmodium falciparum dUTPase (2008), Biochim. Biophys. Acta, 1784, 1347-1355.
[McCarthy 2009] McCarthy, O.; Musso-Buendia, A.; Kaiser, M.; Brun, R.; Ruiz-Perez, L.M.; Johansson, N.G.; Pacanowska, D.G.; Gilbert, I.H. Design, synthesis and evaluation of novel uracil acetamide derivatives as potential inhibitors of Plasmodium falciparum dUTP nucleotidohydrolase (2009), Eur. J. Med. Chem., 44, 678-688.
[Castillo-Acosta 2008] Castillo-Acosta, V.M.; Estevez, A.M.; Vidal, A.E.; Ruiz-Perez, L.M.; Gonzalez-Pacanowska, D. Depletion of dimeric all-alpha dUTPase induces DNA strand breaks and impairs cell cycle progression in Trypanosoma brucei (2008), Int. J. Biochem. Cell Biol., 40, 2901-2913.
[Kawahara 2009] Kawahara, A.; Akagi, Y.; Hattori, S.; Mizobe, T.; Shirouzu, K.; Ono, M.; Yanagawa, T.; Kuwano, M.; Kage, M. Higher expression of deoxyuridine triphosphatase (dUTPase) may predict the metastasis potential of colorectal cancer (2009), J. Clin. Pathol., 62, 364-369.
[Musso-Buendia 2009] Musso-Buendia, J.A.; Vidal, A.E.; Kasinthan, G.; Nguyen, C.; Carrero-Lerida, J.; Ruiz-Perez, L.M.; Wilson, K.; Johansson, N.G.; Gilbert, I.H.; Gonzalez-Pacanowska, D. Kinetic properties and inhibition of the dimeric dUTPase-dUDPase from Campylobacter jejuni (2009), J. Enzyme Inhib. Med. Chem., 24, 111-116.
[Ariza 2009] Ariza, M.E.; Glaser, R.; Kaumaya, P.T.; Jones, C.; Williams, M.V. The EBV-encoded dUTPase activates NF-kappa B through the TLR2 and MyD88-dependent signaling pathway (2009), J. Immunol., 182, 851-859.
[Baragana 2011] Baragana, B.; McCarthy, O.; Sanchez, P.; Bosch-Navarrete, C.; Kaiser, M.; Brun, R.; Whittingham, J.L.; Roberts, S.M.; Zhou, X.X.; Wilson, K.S.; Johansson, N.G.; Gonzalez-Pacanowska, D.; Gilbert, I.H. beta-Branched acyclic nucleoside analogues as inhibitors of Plasmodium falciparum dUTPase (2011), Bioorg. Med. Chem., 19, 2378-2391.
[Recio 2011] Recio, E.; Musso-Buendia, A.; Vidal, A.E.; Ruda, G.F.; Kasinathan, G.; Nguyen, C.; Ruiz-Perez, L.M.; Gilbert, I.H.; Gonzalez-Pacanowska, D. Site-directed mutagenesis provides insights into the selective binding of trityl derivatives to Plasmodium falciparum dUTPase (2011), Eur. J. Med. Chem., 46, 3309-3314.
[Pecsi 2012] Pecsi, I.; Hirmondo, R.; Brown, A.C.; Lopata, A.; Parish, T.; Vertessy, B.G.; Toth, J. The dUTPase enzyme is essential in Mycobacterium smegmatis (2012), PLoS ONE, 7, e37461.
[García-Nafría 2013] García-Nafría, J.; Timm, J.; Harrison, C.; Turkenburg, J.P.; Wilson, K.S. Tying down the arm in Bacillus dUTPase: structure and mechanism (2013), Acta Crystallogr. Sect. D, 69, 1367-1380.
[Leveles 2013] Leveles, I.; Németh, V.; Szabó, J.E.; Harmat, V.; Nyíri, K.; Bendes, Á.Á.; Papp-Kádár, V.; Zagyva, I.; Róna, G.; Ozohanics, O.; Vékey, K.; Tóth, J., Vértessy, B.G. Structure and enzymatic mechanism of a moonlighting dUTPase (2013), Acta Crystallogr. Sect. D, 69, 2298-2308.
[Hemsworth 2013] Hemsworth, G.R.; Gonzalez-Pacanowska, D.; Wilson, K.S. On the catalytic mechanism of dimeric dUTPases (2013), Biochem. J., 456, 81-88.
[Szabo 2014] Szabo, J.E.; Nemeth, V.; Papp-Kadar, V.; Nyiri, K.; Leveles, I.; Bendes, A.A.; Zagyva, I.; Rona, G.; Palinkas, H.L.; Besztercei, B.; Ozohanics, O.; Vekey, K.; Liliom, K.; Toth, J.; Vertessy, B.G. Highly potent dUTPase inhibition by a bacterial repressor protein reveals a novel mechanism for gene expression control (2014), Nucleic Acids Res., 42, 11912-11920.
[Guiomar 2016] Guiomar, P.; Andras, H.; Beata, G.; Luis, M.; Dolores, G.; Requena, C.; Vidal, A. The nucleotidohydrolases DCTPP1 and dUTPase are involved in the cellular response to decitabine (2016), Biochem. J., 473, 2635-2643 .
[Benedek 2019] Benedek, A.; Temesvary-Kis, F.; Khatanbaatar, T.; Leveles, I.; Suranyi, E.V.; Szabo, J.E.; Wunderlich, L.; Vertessy, B.G. The role of a key amino acid position in species-specific proteinaceous dUTPase inhibition (2019), Biomolecules, 9, 221 .
[Alam 2019] Alam, M.S.; Moriyama, H.; Matsumoto, M. Enzyme kinetics of dUTPase from the planarian Dugesia ryukyuensis (2019), BMC Res. Notes, 12, 163 .
[Inoguchi 2015] Inoguchi, N.; Chaiseeda, K.; Yamanishi, M.; Kim, M.K.; Jang, Y.; Bajaj, M.; Chia, C.P.; Becker, D.F.; Moriyama, H. Structural insights into the mechanism defining substrate affinity in Arabidopsis thaliana dUTPase the role of tryptophan 93 in ligand orientation (2015), BMC Res. Notes, 8, 784 .
[Kumar 2019] Kumar, H.; Kehrer, J.; Singer, M.; Reinig, M.; Santos, J.M.; Mair, G.R.; Frischknecht, F. Functional genetic evaluation of DNA house-cleaning enzymes in the malaria parasite dUTPase and Ap4AH are essential in Plasmodium berghei but ITPase and NDH are dispensable (2019), Expert Opin. Ther. Targets, 23, 251-261 .
[Benedek 2016] Benedek, A.; Horvath, A.; Hirmondo, R.; Ozohanics, O.; Bekesi, A.; Modos, K.; Revesz, A.; Vekey, K.; Nagy, G.N.; Vertessy, B.G. Potential steps in the evolution of a fused trimeric all-beta dUTPase involve a catalytically competent fused dimeric intermediate (2016), FEBS J., 283, 3268-3286 .
[Benedek 2018] Benedek, A.; Poeloeskei, I.; Ozohanics, O.; Vekey, K.; Vertessy, B.G. The Stl repressor from Staphylococcus aureus is an efficient inhibitor of the eukaryotic fruitfly dUTPase (2018), FEBS Open Bio, 8, 158-167 .
[Kerepesi 2016] Kerepesi, C.; Szabo, J.E.; Papp-Kadar, V.; Dobay, O.; Szabo, D.; Grolmusz, V.; Vertessy, B.G. Life without dUTPase (2016), Front. Microbiol., 7, 1768 .
[Nagy 2016] Nagy, G.N.; Suardiaz, R.; Lopata, A.; Ozohanics, O.; Vekey, K.; Brooks, B.R.; Leveles, I.; Toth, J.; Vertessy, B.G.; Rosta, E. Structural characterization of arginine fingers identification of an arginine finger for the pyrophosphatase dUTPases (2016), J. Am. Chem. Soc., 138, 15035-15045 .
[Zang 2018] Zang, K.; Li, F.; Ma, Q. The dUTPase of white spot syndrome virus assembles its active sites in a noncanonical manner (2018), J. Biol. Chem., 293, 1088-1099 .
[Li 2019a] Li, G.; Wang, C.; Yang, M.; Cao, L.; Fu, D.; Liu, X.; Sun, D.; Chen, C.; Wang, Y.; Jia, Z.; Yang, C.; Guo, Y.; Rao, Z. Structural insight into the African swine fever virus dUTPase reveals a novel folding pattern in the dUTPase family (2019), J. Virol., 94, e01698-19 .
[Li 2019b] Li, C.; Chai, Y.; Song, H.; Weng, C.; Qi, J.; Sun, Y.; Gao, G.F. Crystal structure of African swine fever virus dUTPase reveals a potential drug target (2019), mBio, 10, e02483-19 .
[Rotoli 2018] Rotoli, S.M.; Jones, J.L.; Caradonna, S.J. Cysteine residues contribute to the dimerization and enzymatic activity of human nuclear dUTP nucleotidohydrolase (nDut) (2018), Protein Sci., 27, 1797-1809 .
[Hizi 2015] Hizi, A.; Herzig, E. dUTPase the frequently overlooked enzyme encoded by many retroviruses (2015), Retrovirology, 12, 70 .
[Nyiri 2018] Nyiri, K.; Mertens, H.D.T.; Tihanyi, B.; Nagy, G.N.; Kohegyi, B.; Matejka, J.; Harris, M.J.; Szabo, J.E.; Papp-Kadar, V.; Nemeth-Pongracz, V.; Ozohanics, O.; Vekey, K.; Svergun, D.I.; Borysik, A.J.; Vertessy, B.G. Structural model of human dUTPase in complex with a novel proteinaceous inhibitor (2018), Sci. Rep., 8, 4326 .
[Deng 2017] Deng, L.; Griffin, B.D.; Pei, Y.; Leishman, D.; McBey, B.A.; Sharif, S.; Nagy, E. Fowl aviadenovirus 9 dUTPase plays a role in regulation of the host immune response (2017), Viral Immunol., 30, 662-670 .
[Deng 2016] Deng, L.; Qin, X.; Krell, P.; Lu, R.; Sharif, S.; Nagy, E. Characterization and functional studies of fowl adenovirus 9 dUTPase (2016), Virology, 497, 251-261 .